Relations of Homo sapiens SNX18 in Comparative Toxicogenomics Database, through Pathway Commons
Gene-to-gene relations here were derived automatically, often by joining two papers through a shared chemical. They need not mean that one gene acts on the other.

SNX18 has its expression controlled by NOG [PMID 27188386].
SNX18 is affected by 2,2',4,4'-Tetrabromodiphenyl ether [PMID 31675489]; 2,4,6-tribromophenol [PMID 31675489]; 2,4-dibromophenyl 2,4,6-tribromophenyl ether [PMID 31675489]; 3,3',5,5'-tetrabromobisphenol A [PMID 31675489]; FR900359 [PMID 37730182]; N(alpha)-methyl-L-tryptophan [PMID 31054353]; Resveratrol [PMID 25888808]; S-(1,2-dichlorovinyl)-L-cysteine [PMID 35811015]; acrolein [PMID 32699268]; aflatoxin B1 [PMID 27153756]; alpha-pinene [PMID 32699268]; amiodarone [PMID 19774075]; benzo[a]pyrene [PMID 27901495]; bisphenol A [PMID 31675489]; calcitriol [PMID 16002434]; decabromodiphenyl ether [PMID 31675489]; dorsomorphin [PMID 27188386]; irinotecan [PMID 15956246]; ketoconazole [PMID 36621641]; lipopolysaccharide [PMID 35811015]; methotrexate [PMID 24449571]; ozone [PMID 32699268]; paracetamol [PMID 22230336]; phenylmercury acetate [PMID 26272509, 27188386]; sodium arsenite [PMID 30528433].
SNX18 is affected by trichostatin A [PMID 26272509, 27188386]; valproic acid [PMID 23179753, 26272509, 27188386, 29154799]; volatile organic compound [PMID 32699268].